MIBiG BGC0002049: microviridin N9, microviridin N8, microviridin N7, microviridin N6 and 3 more

Organism: Nostoc punctiforme PCC 73102 (NCBI taxon 63737)
Biosynthetic class: ribosomal, RiPP (RiPP type Microviridin)
Locus: NC_010628.1, positions 2708890-2716448. Evidence linking the locus to the compound: Heterologous expression; Gene expression correlated with compound production
Annotation: completeness complete, quality questionable.

Compounds
- microviridin N9: C105H147N25O33; SMILES CC(C)C[C@@H]1NC(=O)[C@@H]2CC(=O)O[C@H](C)[C@H](NC(=O)[C@H](CC3=C[NH]C4=CC=CC=C34)NC(=O)[C@@H]3CCCN3C(=O)[C@@H](NC(=O)[C@H](CCC(=O)O)NC(=O)[C@@H](NC(=O)CNC(=O)[C@H](CCC(=O)O)NC(=O)[C@@H](NC(=O)[C@H](C)N)[C@@H](C)O)[C@@H](C)O)C(C)C)C(=O)N[C@@H](CC3=CC=C(O)C=C3)C(=O)N[C@H]3CCCCNC(=O)C[C@@H](C(=O)N[C@@H](CCCNC(=N)N)C(=O)O)NC(=O)[C@H](CCC(=O)OC[C@H](NC(=O)[C@@H]4CCCC4C(=O)[C@H](CC4=CC=CC=C4)NC3=O)C(=O)N2)NC1=O; structure evidence: Mass spectrometry; Chemical derivatisation; database ids pubchem:155801669, npatlas:NPA032898
- microviridin N8: C102H142N24O32; SMILES CC(C)C[C@@H]1NC(=O)[C@@H]2CC(=O)O[C@H](C)[C@H](NC(=O)[C@H](CC3=C[NH]C4=CC=CC=C34)NC(=O)[C@@H]3CCCN3C(=O)[C@@H](NC(=O)[C@H](CCC(=O)O)NC(=O)[C@@H](NC(=O)CNC(=O)[C@H](CCC(=O)O)NC(=O)[C@@H](N)[C@@H](C)O)[C@@H](C)O)C(C)C)C(=O)N[C@@H](CC3=CC=C(O)C=C3)C(=O)N[C@H]3CCCCNC(=O)C[C@@H](C(=O)N[C@@H](CCCNC(=N)N)C(=O)O)NC(=O)[C@H](CCC(=O)OC[C@H](NC(=O)[C@@H]4CCCC4C(=O)[C@H](CC4=CC=CC=C4)NC3=O)C(=O)N2)NC1=O; structure evidence: Mass spectrometry; Chemical derivatisation; database ids pubchem:155802410, npatlas:NPA032897
- microviridin N7: C98H135N23O30; SMILES CC(C)C[C@@H]1NC(=O)[C@@H]2CC(=O)O[C@H](C)[C@H](NC(=O)[C@H](CC3=C[NH]C4=CC=CC=C34)NC(=O)[C@@H]3CCCN3C(=O)[C@@H](NC(=O)[C@H](CCC(=O)O)NC(=O)[C@@H](NC(=O)CNC(=O)[C@@H](N)CCC(=O)O)[C@@H](C)O)C(C)C)C(=O)N[C@@H](CC3=CC=C(O)C=C3)C(=O)N[C@H]3CCCCNC(=O)C[C@@H](C(=O)N[C@@H](CCCNC(=N)N)C(=O)O)NC(=O)[C@H](CCC(=O)OC[C@H](NC(=O)[C@@H]4CCCC4C(=O)[C@H](CC4=CC=CC=C4)NC3=O)C(=O)N2)NC1=O; structure evidence: Mass spectrometry; Chemical derivatisation; database ids pubchem:155802372, npatlas:NPA032896
- microviridin N6: C93H128N22O27; SMILES CC(C)C[C@@H]1NC(=O)[C@@H]2CC(=O)O[C@H](C)[C@H](NC(=O)[C@H](CC3=C[NH]C4=CC=CC=C34)NC(=O)[C@@H]3CCCN3C(=O)[C@@H](NC(=O)[C@H](CCC(=O)O)NC(=O)[C@@H](NC(=O)CN)[C@@H](C)O)C(C)C)C(=O)N[C@@H](CC3=CC=C(O)C=C3)C(=O)N[C@H]3CCCCNC(=O)C[C@@H](C(=O)N[C@@H](CCCNC(=N)N)C(=O)O)NC(=O)[C@H](CCC(=O)OC[C@H](NC(=O)[C@@H]4CCCC4C(=O)[C@H](CC4=CC=CC=C4)NC3=O)C(=O)N2)NC1=O; structure evidence: Mass spectrometry; Chemical derivatisation; database ids pubchem:155802221, npatlas:NPA032895
- microviridin N5: C91H125N21O26; SMILES CC(C)C[C@@H]1NC(=O)[C@@H]2CC(=O)O[C@H](C)[C@H](NC(=O)[C@H](CC3=C[NH]C4=CC=CC=C34)NC(=O)[C@@H]3CCCN3C(=O)[C@@H](NC(=O)[C@H](CCC(=O)O)NC(=O)[C@@H](N)[C@@H](C)O)C(C)C)C(=O)N[C@@H](CC3=CC=C(O)C=C3)C(=O)N[C@H]3CCCCNC(=O)C[C@@H](C(=O)N[C@@H](CCCNC(=N)N)C(=O)O)NC(=O)[C@H](CCC(=O)OC[C@H](NC(=O)[C@@H]4CCCC4C(=O)[C@H](CC4=CC=CC=C4)NC3=O)C(=O)N2)NC1=O; structure evidence: Mass spectrometry; Chemical derivatisation; database ids pubchem:155802367, npatlas:NPA032894
- microviridin N4:  C87H118N20O24; SMILES CC(C)C[C@@H]1NC(=O)[C@@H]2CC(=O)O[C@H](C)[C@H](NC(=O)[C@H](CC3=C[NH]C4=CC=CC=C34)NC(=O)[C@@H]3CCCN3C(=O)[C@@H](NC(=O)[C@@H](N)CCC(=O)O)C(C)C)C(=O)N[C@@H](CC3=CC=C(O)C=C3)C(=O)N[C@H]3CCCCNC(=O)C[C@@H](C(=O)N[C@@H](CCCNC(=N)N)C(=O)O)NC(=O)[C@H](CCC(=O)OC[C@H](NC(=O)[C@@H]4CCCC4C(=O)[C@H](CC4=CC=CC=C4)NC3=O)C(=O)N2)NC1=O; structure evidence: Mass spectrometry; Chemical derivatisation; database ids pubchem:155802018, npatlas:NPA032893
- microviridin N3: C82H111N19O21; SMILES CC(C)C[C@@H]1NC(=O)[C@@H]2CC(=O)O[C@H](C)[C@H](NC(=O)[C@H](CC3=C[NH]C4=CC=CC=C34)NC(=O)[C@@H]3CCCN3C(=O)[C@@H](N)C(C)C)C(=O)N[C@@H](CC3=CC=C(O)C=C3)C(=O)N[C@H]3CCCCNC(=O)C[C@@H](C(=O)N[C@@H](CCCNC(=N)N)C(=O)O)NC(=O)[C@H](CCC(=O)OC[C@H](NC(=O)[C@@H]4CCCC4C(=O)[C@H](CC4=CC=CC=C4)NC3=O)C(=O)N2)NC1=O; structure evidence: Mass spectrometry; Chemical derivatisation; database ids pubchem:155802358, npatlas:NPA032892

Genes, in cluster order
- NPUN_RS38845 (WP_083782369.1): microviridin/marinostatin family tricyclic proteinase inhibitor. role: precursor biosynthesis; domains mvnA, mvd
- NPUN_RS11010 (WP_012408791.1): MvdC family ATP-grasp ribosomal peptide maturase. role: tailoring
- NPUN_RS11015 (WP_041565327.1): MvdD family ATP-grasp ribosomal peptide maturase. role: tailoring
- NPUN_RS11020 (WP_012408793.1): patatin
- NPUN_RS11025 (WP_012408794.1): hypothetical protein
- NPUN_RS11030 (WP_012408795.1): ABC transporter ATP-binding protein/permease. role: transport

References: PMID 23463784, PMID 31091070